Curated chemical-gene interactions, Comparative Toxicogenomics Database
Organism: Sus scrofa

Effects on cell and tissue processes:
- [deoxynivalenol affects cytosine metabolic process] which affects the abundance of the compound, in Jejunum, Enterocytes, Cell Line (PMID 37257635)

Compound: Cytosine (MeSH D003596)
